Text mining of the figure suggests these Homo sapiens genes: CX3CL1, MICE, GRIN2B, CXCL12, CCL5, GRIA1, MAPT, GABRB2, GABRB1, CREB5, SLC6A11, SNCA, SYK, NFE2L2, IDE, HMOX1, IFNG, MMP3, SAMD9L, TLR7, CXCL10, CD86, IRAK4, ACVR1B, HMGB1, TNF, WNT1, TICAM2, TRAF3, IRF7, GSK3B, IRF3, GJB1, CTNNB1, PTGS2, CCL2, BCL2, BACE1, IL10, NTF3, NGF, IL18, IL4, MMP9, CRP, CD40, CFLAR, PYCARD, CASP1, CX3CR1

Caption: Neuroinflammation signaling pathway activity and member DEGs from mThy1-α-synuclein overexpression at 7 months. Identified DEGs at 7 months were submitted to Qiagen’s Ingenuity Pathway Analysis (IPA) for core analysis and enrichment of canonical pathways. DEGs from our data involved in determining the enrichment of this pathway are demonstrated in the dot plot with significance levels based on a −log10(adjusted p-value), and the x-axis represents the observed log2 fold change. Measured DEGs within the pathway are outlined in purple and colored either red for up-regulated or green for down-regulated. IPA leverages observed changes to calculate a Z-score to predict activation (orange) or inhibition (blue) of multiple elements of the pathway. Yellow interactions represent inconsistent downstream measurements compared to the calculated prediction while any gray interactions could not be predicted
Paper: Deciphering motor dysfunction and microglial activation in mThy1-α-synuclein mice: a comprehensive study of behavioral, gene expression, and methylation changes. Brett A. McGregor, et al. Front Mol Neurosci. 2025;18(NA). PMC11865073, F3
Pathway figure: Neuroinflammation signaling pathway activity and member DEGs from mThy1-Alpha-synuclein overexpression at 7 months
